syringetin + S-adenosyl-L-methionine = 7,3',5'-O-trimethylmyricetin + S-adenosyl-L-homocysteine + H(+)
Rhea reaction RHEA:74735

Left side:
- syringetin [syringetin(1−)]: CHEBI:58412; formula C17H13O8, charge -1; SMILES COc1cc(-c2oc3cc(O)cc(O)c3c(=O)c2[O-])cc(OC)c1O
- S-adenosyl-L-methionine [S-adenosyl-L-methionine zwitterion]: CHEBI:59789; formula C15H23N6O5S, charge 1; SMILES C[S+](CC[C@H]([NH3+])C(=O)[O-])C[C@H]1O[C@@H](n2cnc3c(N)ncnc32)[C@H](O)[C@@H]1O
Right side:
- 7,3',5'-O-trimethylmyricetin [7,3',5'-O-trimethylmyricetin 3-olate]: CHEBI:194069; formula C18H15O8, charge -1; SMILES COc1cc(O)c2c(=O)c([O-])c(-c3cc(OC)c(O)c(OC)c3)oc2c1
- S-adenosyl-L-homocysteine [S-adenosyl-L-homocysteine zwitterion]: CHEBI:57856; formula C14H20N6O5S, charge 0; SMILES Nc1ncnc2c1ncn2[C@@H]1O[C@H](CSCC[C@H]([NH3+])C(=O)[O-])[C@@H](O)[C@H]1O
- H(+) [hydron]: CHEBI:15378; formula H, charge 1; SMILES [H+]
Reaction SMILES (left to right): COC1=CC(C2=C([O-])C(=O)C3=C(C=C(O)C=C3O)O2)=CC(OC)=C1O.C[S+](CC[C@H]([NH3+])C(=O)[O-])C[C@H]1O[C@@H](N2C=NC3=C2N=CN=C3N)[C@H](O)[C@@H]1O>>COC1=CC2=C(C(=O)C([O-])=C(C3=CC(OC)=C(O)C(OC)=C3)O2)C(O)=C1.NC1=NC=NC2=C1N=CN2[C@@H]1O[C@H](CSCC[C@H]([NH3+])C(=O)[O-])[C@@H](O)[C@H]1O.[H+]
Status: approved, chemically balanced.
Gene Ontology function: GO:0102441 syringetin 7-O-methyltransferase activity
Cross-references: MetaCyc RXN-13919

Enzymes curated in Swiss-Prot (2 proteins, 2 organisms):
- Solanum habrochaites (Wild tomato) (Lycopersicon hirsutum): MOMT2, Myricetin 7/4'-O-methyltransferase 2 (F2YTN5; physiological direction left-to-right; experimental; PMID:21343428)
- Solanum lycopersicum (Tomato) (Lycopersicon esculentum): MOMT2, Myricetin 7/4'-O-methyltransferase 2 (A0A3Q7GYG2; physiological direction left-to-right; by similarity)

Literature: PMID:21343428
